EC 1.3.3.5: bilirubin oxidase (BRENDA) (part 3 of 5)
Reaction: 2 bilirubin +
Stability in Albifimbria verrucaria: immobilized enzyme, increased heat stability [Sung 1986]; BOD can undergo non-catalytic direct electron transfer between enzyme and carbon electrode and retains its catalytic activity, 1%-2% of the immobilized BOD (as a first monolayer on the electrode surface) participates in direct electrical communication with a carbon electrode [Ivnitski 2008]; multi-walled carbon nanotube modification of glassy carbon electrodes strongly enhances the oxygen reduction of bilirubin oxidase compared to unmodified electrodes, the quasi-reversible redox reaction might be attributed to the trinuclear T2/T3 cluster of BOD, a BOD-multi-walled carbon nanotube-modified electrode retains 70% of the initial activity for oxygen reduction after 4 days [Weigel 2007]
Storage in Albifimbria verrucaria: 5°C, pH 9.2-9.7, 5 d [Tanaka 1982]; 4°C, 50 mM phosphate buffer, pH 7.4, less than 10% activity are lost after 2 days [Sung 1986]; freeze-dried, rehydrated at 15°C in the presence of trehalose, 20% loss of activity [Nakai 1998]; immobilized enzyme, 4°C or 25°, stable for at least 6 months [Chen 1998]; -18°C [Christenson 2006]; 4°C, enzyme nanoparticles bound to polyethylene film, reutilized 150times, in Na3PO4 buffer pH 7.0, 120 days, 50% loss of activity [Rawal 2021]
Organic solvents in Albifimbria verrucaria: chloroform (chloroform-n-heptane mixture, preparations of enzyme lyophilized from N-(2-hydroxyethyl)-piperazine-N'-(3-propane-sulfonic acid) buffer suspended in 50:50 v/v chloroform-n-heptane mixture are activ if more than 0.081% v/v water are present in the two-phase system) [Skrika-Alexopoulos 1993a]; n-heptane (chloroform-n-heptane mixture, preparations of enzyme lyophilized from N-(2-hydroxyethyl)-piperazine-N'-(3-propane-sulfonic acid) buffer suspended in 50:50 v/v chloroform-n-heptane mixture are active if more than 0.081% v/v water are present in the two-phase system) [Skrika-Alexopoulos 1993a]; chloroform (water-in-oil cetyltrimethyl ammonium bromide microemulsions of the enzyme, 60% of activity decay with a rate constant of 0.0183/min, 40% are lost at a rate constant of 0.000278/min) [Skrika-Alexopoulos 1993b]; n-heptane (water-in-oil cetyltrimethyl ammonium bromide microemulsions of the enzyme, 60% of activity decay with a rate constant of 0.0183/min, 40% are lost at a rate constant of 0.000278/min) [Skrika-Alexopoulos 1993b]
Crystal structure in Albifimbria verrucaria: hanging drop vapour diffusion method, 0.003 ml of 9.2 mg/ml protein in 10 mM Tris-HCl, pH 8.0, are mixed with 0.003 ml of recipitant solution containing 10% 2-methyl-2,4-pentanediol, 1.44 M ammonium sulfate, 10% glycerol and 0.5 M KCl, equilibration against 0.2-1.0 ml precipitant solution at 20°C, X-ray diffraction structure determination and analysis at 2.3-2.5 A resolution, modelling [Mizutani 2010]; sitting drop vapor diffusion method, wild type enzyme is crystallized with 0.1 M sodium citrate pH 5.0 and 20% (w/v) PEG 8000. Mutant enzyme M47Q is crystallized with 0.1 M MES pH 5.5,12% (w/v) PEG 8000, and 0.1 M calcium acetate [Akter 2018]; wild type and mutant enzymes W396A and W396F bound to ferricyanide, hanging drop vapor diffusion method, using 0.1 M succinic acid, 14% (w/v) polyethylene glycol 3350 [Koval 2019]
Cloning in Albifimbria verrucaria: expression in Saccharomyces cerevisiae [Koikeda 1993]; expression in Aspergillus oryzae [Xu 1996, Shimizu 1999]; expression of H94V, H134/136V, C457V, C457A and H456/458V mutants in Aspergillus oryzae [Shimizu 1999]; expression in Aspergillus oryzae, enzyme is in a resting form different from that of authentic bilirubin oxidase, but reaches the resting form of the authentic enzyme after one cycle of reduction and reoxidation with dioxygen [Sakurai 2003]; expression in Pichia pastoris. The cDNA encoding bilirubin oxidase is cloned into the Pichia pastoris expression vector pPIC9K under the control of the alcohol oxidase 1 promoter and its protein product is secreted using the Saccharomyces alpha-mating factor signal sequence [Kataoka 2005a]; Pichia pastoris GS115 transformed using the pPICBO derivative linearized with Bpu1102I [Kataoka 2005b]; expressed in Pichia pastoris and Aspergillus oryzae [Sakurai 2007]; expressed in Pichia pastoris [Kamitaka 2007, Kataoka 2020, Akter 2018, Tokiwa 2018]; recombinant expression in Pichia pastoris [Mano 2012]; expressed in Aspergillus oryzae [Koval 2019]
Purification in Albifimbria verrucaria: ammonium sulfate, charcoal, Sephadex a-50, Sephadex G-100 [Tanaka 1982]; recombinant wild-type enzyme and mutants [Shimizu 1999]; recombinant enzyme [Kataoka 2005a]; by gel filtration [Kataoka 2005b]; to homogeneity [Christenson 2006]; native enzyme by ammonium sulfate fractionation, anion exchange chromatography, and gel filtration [Liu 2009]; native enzyme by anion exchange chromatography and hydrophobic interaction chromatography [Dos Santos 2010]; extracellular enzyme 3.92fold by ammonium sulfate fractionation and anion exchange chromatography, an additional step of gel filtration lowers the enzyme purity and amount [Han 2012]; the commercial preparation of bilirubin oxidase from Myrothecium verrucaria is additionally purified by anion exchange chromatography [Khlupova 2015]; Toyopearl Butyl-650M column chromatography and Superdex 200 gel filtration [Akter 2018]; ammonium sulfate precipitation, DEAE-cellulose column chromatography, and Sephadex-G-100 gel filtration [BRENDA reference 765172]; Q sepharose column chromatography [Koval 2019]
Application in Albifimbria verrucaria: medicine (immobilized bilirubin oxidase reactor could be used for the degradation of bilirubin in neonatal jaundice) [Sung 1986]; analysis (immobilized onto aminopropyl and arylamine glass beads to form an enzyme bioreactor) [Male 1994]; analysis (enzyme activity in serum bilirubin assays can be monitored by capillary electrophoresis) [Zhou 1999]; medicine [Itoh 2000]; analysis (sandwich-type enzyme-amplified amperometric detection of DNA with ambient O2 as the substrate at neutral pH in the presence of chloride) [Kim 2004]; redox potential of the T1 site of BOD is close to 670 mV vs. NHE, redox potential of the T2 site is near 390 mV vs. NHE [Christenson 2006]; analysis (application of polyammonium cations to enzyme-immobilized electrode: application as enzyme stabilizer for bilirubin oxidase) [Katano 2008]; analysis (application of poly[oxyethylene(dimethylimino)propyl-(dimethylimino)ethylene] as enzyme stabilizer for bilirubin oxidase immobilized electrode) [Katano 2009]; analysis (BOD has attracted considerable attention as an enzymatic catalyst for the cathode of biofuel cells that work under neutral conditions) [Mizutani 2010]; diagnostics (BOD is used for diagnostic analysis of bilirubin in serum) [Mizutani 2010]; environmental protection (BOX can be used to decolorize synthetic dyes from effluents, especially for anthraquinonic dyes) [Liu 2009]; industry (BOX can be used to decolorize synthetic dyes from effluents, especially for anthraquinonic dyes) [Liu 2009]; BODs have a high efficiency of decolorizing compounds such as Trypan blue and Remazol brilliant blue R under mild pH conditions [Mano 2012]; the purified bilirubin oxidase in Myrothecium verrucaria strain has potential application in dye effluent decolorization. Extracellular bilirubin oxidase decolorizes indigo carmine, biosorption and biodegradation of the dye is achieved with more than 98% decolorization efficiency after 7 days at 26°C. Additionally, the crude bilirubin oxidase can efficiently decolorize indigo carmine at 30°C to 50°C and pH 5.5-9.5 with dye concentrations of 50-200 mg/ml [Han 2012]; synthesis (enzymatic oxidative polymerization of dihydroquercetin from Larix sibirica using bilirubin oxidase as a biocatalyst. As compared with the monomer, oligoDHQ demonstrates higher thermal stability and high antioxidant activity) [Khlupova 2015]; usage of the enzyme for a bilirubin oxidase-based air breathing cathode, evaluation by constant monitoring over 45 days, analysis of effect of electrolyte composition on the cathode oxygen reduction reaction output, and of deactivation of the electrocatalytic activity of the enzyme in phosphate buffer saline solution and in activated sludge. BOx electrochemical response as a function of presence of pollutants, solids and bacteria, overview [Santoro 2016]
Application in Albifimbria verrucaria: analysis (the ability to perform the oxygen reduction reaction under physiological conditions is the most interesting feature of the enzyme bilirubin oxidase in terms of the design of biocathodes for biofuel cell applications. The enzyme is commonly immobilized on a solid carrier to achieve the highest biocatalytic activity, stability, selectivity, and reusability. Optimization of the application of immobilized enzyme for direct electrocatalytic reduction of O2) [Navaee 2015]; synthesis (mediator-less, direct electro-catalytic reduction of oxygen to water is achieved on spectrographite electrodes modified by physical adsorption of bilirubin oxidases from Myrothecium verrucaria. Bilirubin oxidase (BOD) is the best catalyst for converting oxygen directly to water because of the very low overpotential necessary to catalyze the reaction) [Tasca 2015]; energy production (design of a bioanode that directly utilizes starch as a fuel in an enzymatic biofuel cell. The enzymatic fuel cell is based on three enzymes (alpha-amylase, glucoamylase and glucose oxidase). The carbon paste electrode containing these three enzymes and tetrathiafulvalene can both saccharize and oxidize starchy biomass. In cyclic voltammetry, catalytic currents are successfully observed with both glucose and starchy white rice used as a substrate. A membraneless white rice/O2 biofuel cell is assembled and the electrochemical performance is evaluated. The three enzyme based electrode is used as a bioanode and an immobilized bilirubin oxidase (derived from Myrothecium verrucaria) electrode is used as a biocathode. The biofuel cell delivers an open circuit voltage of 0.522 V and power density of up to 0.099 mW/cm) [Yamamoto 2013]; biofuel production (the enzyme is used in a biofuel cell comprising enzymeless anode consisting of 0.2 mM braided gold wire modified with colloidal platinum and bilirubin oxidase-modified gold-coated Buckypaper biocathode) [Hasan 2018]
Names used in Albifimbria verrucaria: bilirubin:oxygen oxidoreductase [Christenson 2006]; BOD [Christenson 2006, Otsuka 2007, Ikeda 2008, Dronov 2008, Ivnitski 2008, Dronov 2007, Weigel 2007, Kamitaka 2007, Lim 2007, Katano 2008, Katano 2009, Mizutani 2010, Ikeda 2009, Mano 2012, Filip 2014, Filip 2017, Navaee 2015, Tasca 2015, Tsujimura 2019, Tang 2020, Takimoto 2018, Akter 2018, Tokiwa 2018]; MvBO [Kataoka 2008]; bilirubin oxidase [Katano 2008, Katano 2009]; BOX [Liu 2009, Santoro 2016, Rawal 2021, Gross 2017, BRENDA reference 765172, Koval 2019]; blue Cu enzyme [Dos Santos 2010]; MvBOD [Tasca 2015]; BODx [Hasan 2018]
pH Optimum in Albifimbria verrucaria: 4 6 assay at [Filip 2014]
pH Range in Albifimbria verrucaria: 4 9 analysis of pH dependence of the enzyme immobilized on electrodes, detailed overview [Filip 2014]

Protein in Bacillus pumilus: BPUM_0542 (A8FAG9) [Mano 2012, Tsujimura 2015, Gounel 2016, Roucher 2019]; studied in [Durand 2012b]
Natural substrates and products in Bacillus pumilus: 2 bilirubin + O2 -> 2 biliverdin + 2 H2O [Mano 2012]; in addition to traditional laccase substrates like 2, 2'-azino-bis (3-ethylbenzthiazoline-6-sulfonate), syringaldazine, or 2,6-dimethoxyphenol, the enzyme catalyzes also the oxidation of conjugated and/or unconjugated bilirubin [Mano 2012]; 2 bilirubin + O2 -> 2 biliverdin + 2 H2O (the enzyme from Bacillus pumilus shows higher turnover activity towards bilirubin compared to other bacterial MCOs) [Durand 2012b]; 2 bilirubin + O2 -> 2 biliverdin + H2O [Roucher 2019]
Substrates and products in Bacillus pumilus: 2 bilirubin + O2 -> 2 biliverdin + 2 H2O (substrates are unconjugated bilirubin and conjugated bilirubin) [Durand 2012b]; the enzyme is also activity with the laccase, EC 1.10.3.2, substrates 2, 2'-azino-bis (3-ethylbenzthiazoline-6-sulfonate), syringaldazine and 2,6-dimethoxyphenol [Durand 2012b]; 2,2'-azino-bis(3-ethylbenzothiazoline-6-sulfonic acid) + O2 -> ? + H2O [Tsujimura 2015, Gounel 2016]; 2,6-dimethoxyphenol + O2 -> ? + H2O [Gounel 2016]; usage of 2,2'-azino-bis(3-ethylbenzothiazoline-6-sulfonic acid) (ABTS) and 2,6-dimethoxyphenol as substrates, optimization of the assay method [Gounel 2016]; Congo Red + O2 -> ? (100% decoloration efficiency is reached for Congo Red at pH 4.0 in 8 h) [Roucher 2019]; Remazol Brilliant Blue + O2 -> ? (80% decoloration efficiency is reached for Remazol Brilliant Blue at pH 8.2 in 24 h) [Roucher 2019]
Metals and ions in Bacillus pumilus: Cu2+ (bilirubin oxidase utilizes four Cu+/2+ ions to reduce O2 to water. It contains four histidine-rich copper-binding domains) [Mano 2012]; BODs display a high tolerance towards chloride anions and other chelators [Mano 2012]; Cu2+ (the enzyme is a multicopper oxidase, MCO, whhich contains 4 copper ions per enzyme molecule) [Durand 2012b]; Cu2+ (the enzyme is a copper oxidase) [Tsujimura 2015]; Cu2+ (the enzyme is a multicopper oxidase) [Gounel 2016]
Inhibitors (-) in Bacillus pumilus: BODs display a high tolerance towards chloride anions and other chelators, the enzyme from Bacillus pumilus is urate-, DTT-, and EDTA-insensitive [Mano 2012]
KM in Bacillus pumilus: 0.022 mM for bilirubin (unconjugated bilirubin, pH 7.2, temperature not specified in the publication) [Mano 2012]; 0.035 mM for bilirubin (conjugated bilirubin, pH 4.8, temperature not specified in the publication) [Mano 2012]; 0.022 mM for bilirubin (unconjugated bilirubin, pH 7.2, 37°C) [Durand 2012b]; 0.0351 mM for bilirubin (conjugated bilirubin, pH 7.2, 37°C) [Durand 2012b]; Michaelis-Menten kinetics [Gounel 2016]; 0.032 mM for 2,2'-azino-bis(3-ethylbenzothiazoline-6-sulfonic acid) (recombinant enzyme expressed in Escherichia coli strain BL21(DE3), pH 3.2, 37°C) [Gounel 2016]; 0.087 mM for 2,2'-azino-bis(3-ethylbenzothiazoline-6-sulfonic acid) (recombinant enzyme expressed in Escherichia coli strain Origami B(DE3), pH 4.0, 37°C) [Gounel 2016]; 0.124 mM for 2,2'-azino-bis(3-ethylbenzothiazoline-6-sulfonic acid) (recombinant enzyme expressed in Escherichia coli strain BL21(DE3), pH 4.0, 37°C) [Gounel 2016]; 0.216 mM for 2,6-dimethoxyphenol (recombinant enzyme expressed in Escherichia coli strain BL21(DE3), pH 7.0, 37°C) [Gounel 2016]; 0.774 mM for 2,6-dimethoxyphenol (recombinant enzyme expressed in Escherichia coli strain Origami B(DE3), pH 7.0, 37°C) [Gounel 2016]; 0.822 mM for 2,6-dimethoxyphenol (recombinant enzyme expressed in Escherichia coli strain BL21(DE3), pH 6.8, 37°C) [Gounel 2016]
kcat in Bacillus pumilus: 67 s-1 for bilirubin (conjugated bilirubin, pH 4.8, temperature not specified in the publication) [Mano 2012]; 70 s-1 for bilirubin (unconjugated bilirubin, pH 7.2, temperature not specified in the publication) [Mano 2012]; 66.8 s-1 for bilirubin (conjugated bilirubin, pH 7.2, 37°C) [Durand 2012b]; 70 s-1 for bilirubin (unconjugated bilirubin, pH 7.2, 37°C) [Durand 2012b]; 29 s-1 for 2,6-dimethoxyphenol (recombinant enzyme expressed in Escherichia coli strain BL21(DE3), pH 7.0, 37°C) [Gounel 2016]; 57 s-1 for 2,6-dimethoxyphenol (recombinant enzyme expressed in Escherichia coli strain BL21(DE3), pH 6.8, 37°C) [Gounel 2016]; 100 s-1 for 2,6-dimethoxyphenol (recombinant enzyme expressed in Escherichia coli strain Origami B(DE3), pH 7.0, 37°C) [Gounel 2016]; 322 s-1 for 2,2'-azino-bis(3-ethylbenzothiazoline-6-sulfonic acid) (recombinant enzyme expressed in Escherichia coli strain BL21(DE3), pH 4.0, 37°C) [Gounel 2016]; 391 s-1 for 2,2'-azino-bis(3-ethylbenzothiazoline-6-sulfonic acid) (recombinant enzyme expressed in Escherichia coli strain BL21(DE3), pH 3.2, 37°C) [Gounel 2016]; 716 s-1 for 2,2'-azino-bis(3-ethylbenzothiazoline-6-sulfonic acid) (recombinant enzyme expressed in Escherichia coli strain Origami B(DE3), pH 4.0, 37°C) [Gounel 2016]
kcat/KM in Bacillus pumilus: 1000 mM-1 s-1 for bilirubin (conjugated bilirubin, pH 4.8, temperature not specified in the publication) [Mano 2012]; 3000 mM-1 s-1 for bilirubin (unconjugated bilirubin, pH 7.2, temperature not specified in the publication) [Mano 2012]
Function in Bacillus pumilus: evolution (bilirubin oxidase (BOD) is a sub-group of multicopper oxidases (MCOs) also utilizing four Cu+/2+ ions) [Mano 2012]; BODs have a high efficiency of decolorizing compounds such as Trypan blue and Remazol brilliant blue R under mild pH conditions [Mano 2012]; evolution (the enzyme is a CotA multicopper oxidase, MCO) [Durand 2012b]; evolution (the enzyme belongs to the family of multicopper oxidases (MCOs)) [Gounel 2016]
Variants in Bacillus pumilus: immobilization of the enzyme on a mesoporous carbon cryogel electrode, allowing a direct electron transfer (DET) from the carbon electrode to the type I copper site of the enzyme, and analysis of the bioelectrocatalytic reactions of the enzyme in presence and absence of a mediator. The current from the dioxygenreduction reaction (ORR), catalyzed by enzyme BOD, depends on the temperature and pH of the electrolyte.The mediated ORR catalyzed by BOD on CCG electrode is also investigated using osmium-based redox polymers. The catalytic current on the CCG electrode modified with 0.2 mg/cm2 of hydrogel consisting of an enzyme, a redox polymer and a cross linker, is 1.8 mA/cm2, which is almost five times higher than that on a flat glassy carbon electrode for the same hydrogel composition and loading. The catalytic current linearly increases with the total amount of hydrogel on the porous carbon electrode while the catalytic current on the flat electrode is indifferent to the loading. Method evaluation, detailed overview [Tsujimura 2015]
Subunits in Bacillus pumilus: x * 35000, folded enzyme, SDS-PAGE, x * 60000-65000, heat denatured, unfolded enzyme, SDS-PAGE, x * 61006, mass spectrometry [Durand 2012b]; x * 30000, folded recombinant enzyme, SDS-PAGE, x * 60000, unfolded recombinant enzyme, SDS-PAGE [Gounel 2016]
Molecular weight in Bacillus pumilus: 35000 Da (x * 35000, folded enzyme, SDS-PAGE, x * 60000-65000, heat denatured, unfolded enzyme, SDS-PAGE, x * 61006, mass spectrometry) [Durand 2012b]; 61006 Da (x * 35000, folded enzyme, SDS-PAGE, x * 60000-65000, heat denatured, unfolded enzyme, SDS-PAGE, x * 61006, mass spectrometry) [Durand 2012b]
pH optimum in Bacillus pumilus: BODs display a high activity and stability at neutral pH [Mano 2012]; assay with substrates 2, 2'-azino-bis (3-ethylbenzthiazoline-6-sulfonate), syringaldazine and 2,6-dimethoxyphenol at pH 3.2, pH 6.2, and pH 6.8, respectively [Durand 2012b]; 7.2 (assay at, with bilirubin as substrate, the oxidation of unconjugated bilirubin can only be measured for pH above 7.0) [Durand 2012b]; 4-7 (assay at) [Tsujimura 2015]; 4.2-7.2 (assay at) [Gounel 2016]
pH range in Bacillus pumilus: inactive at pH 9.2 [Gounel 2016]
Temperature optimum in Bacillus pumilus: 80 °C [Mano 2012]; assay with substrate syringaldazine at 25°C [Durand 2012b]; 37 °C (assay at, with bilirubin as substrate) [Durand 2012b]; 30-60 °C (assay at) [Tsujimura 2015]; 37 °C (assay at) [Gounel 2016]
pH stability in Bacillus pumilus: BODs display a high activity and stability at neutral pH [Mano 2012]; 5 (purified enzyme immobilized on a mesoporous carbon cryogel electrode displays high stability in solution at pH 5.0 and 50°C) [Tsujimura 2015]
Thermal stability in Bacillus pumilus: 80 °C (half-life above 100 min at 80°C) [Mano 2012]; 37 °C (purified enzyme, pH 7.0, no activity decrease after preincubation for 300 min) [Durand 2012b]; 80 °C (purified enzyme, pH 7.0, less than 50% loss in activity after preincubation for 90 min) [Durand 2012b]; 50 °C (purified enzyme immobilized on a mesoporous carbon cryogel electrode displays high stability in solution at pH 5.0 and 50°C) [Tsujimura 2015]
Stability in Bacillus pumilus: after the tenth cycle (2 months of storage), the enzyme retains more than 50% of its initial activity, while for homogeneous solution, the half live of the enzyme is 3 weeks [Roucher 2019]
Cloning in Bacillus pumilus: gene BPUM_0532, recombinant expression of His-tagged enzyme in Escherichia coli strain Origami B (DE3), evaluation and optimization of a complementary method to optimize the copper oxidase, bilirubin oxidase, enzyme expression in Escherichia coli. Usage of Escherichia coli strain Origami B (DE3), known to promote the formation of disulfide bridges in the bacterial cytoplasm, because the enzyme has a disulfide bridge. In a second step, the effect of coexpression of chaperone proteins (DnaK, DnaJ and GrpE usingthe plasmid pKJE7) on the protein production and specific activity is investigated resulting in an increase of the final amount of enzyme by 858% and its catalytic rate constant by 83%, overview. Comparison of expression efficiency in Escherichia coli strain BL21 (DE3) and Origami B (DE3). When all protein chaperones are expressed together with the r-BOD, the amount of enzyme is largely promoted without impairing the specific activity pointing out the synergy between the two systems, as GroES/GroEL has no effect on the expression alone. Synergy between DnaK, DnaJ, and GrpE, which prevent aggregation of misfolded enzymes, and GroEL and GroES, which promote their proper folding [Gounel 2016]; expressed in Escherichia coli Origami B (DE3) cells [Roucher 2019]
Purification in Bacillus pumilus: recombinant His-tagged enzyme from Escherichia coli strain Origami B (DE3) by nickel affinity chromatography and dialysis [Gounel 2016]
Application in Bacillus pumilus: BODs have a high efficiency of decolorizing compounds such as Trypan blue and Remazol brilliant blue R under mild pH conditions [Mano 2012]; diagnostics (the BOD activity catalyzing the oxidation of bilirubin to biliverdin can be used for the diagnosis of jaundice and hyperbilirubinemia) [Durand 2012b]; energy production (the BOD from Bacillus pumilus is an attractive candidate for application in biofuel cells and biosensors showing high activity at neutral pH and high tolerance towards NaCl) [Durand 2012b]; the enzyme is used to decolorize recalcitrant dyes [Roucher 2019]
Names used in Bacillus pumilus: BOD [Mano 2012, Durand 2012b, Tsujimura 2015, Gounel 2016, Roucher 2019]; CotA [Mano 2012, Durand 2012b]; BPUM_0542 [Gounel 2016]; copper oxidase [Gounel 2016]; MCO [Gounel 2016]; multicopper oxidase [Gounel 2016]

References:
[Tanaka 1982] Tanaka, N.; Murao, S. Purification and some properties of bilirubin oxidase of Myrotheticum verrucaria MT-1 (1982), Agric. Biol. Chem., 46, 2499-2503.
[Sung 1986] Sung, C.; Lavin, A.; Klibanov, A.M.; Langer, R. An immobilized enzyme reactor for the detoxification of bilirubin (1986), Biotechnol. Bioeng., 28, 1531-1539.
[Skrika-Alexopoulos 1993a] Skrika-Alexopoulos, E.; Freedman, R.B. Factors affecting enzyme characteristics of bilirubin oxidase suspensions in organic solvents (1993), Biotechnol. Bioeng., 41, 887-893.
[Skrika-Alexopoulos 1993b] Skrika-Alexopoulos, E.; Muir, J.; Freedman, R.B. Stability of bilirubin oxidase in organic solvent media: A comparative study on two low-water systems (1993), Biotechnol. Bioeng., 41, 894-899.
[Koikeda 1993] Koikeda, S.; Ando, K.; Kaji, H.; Inoue, T.; Murao, S.; Takeuchi, K.; Samejima, T. Molecular cloning of the gene for bilirubin oxidase from Myrothecium verrucaria and its expression in yeast (1993), J. Biol. Chem., 268, 18801-18809.
[Male 1994] Male, K.B.; Luong, J.H.T. Characterization and kinetic studies of a novel dye prepared from the oxidation of a water-soluble 1,1'-dimethylferrocene-2-hydroxypropyl-.beta-cyclodextrin complex using immobilized bilirubin oxidase (1994), Enzyme Microb. Technol., 16, 425-431.
[Xu 1996] Xu, F.; Shin, W.; Brown, S.H.; Wahleithner, J.A.; Sundaram, U.M.; Solomon, E.I. A study of a series of recombinant fungal laccases and bilirubin oxidase that exhibit significant differences in redox potential, substrate specificity, and stability (1996), Biochim. Biophys. Acta, 1292, 303-311.
[Nakai 1998] Nakai, Y.; Yoshioka, S.; Aso, Y.; Kojima, S. Solid-state rehydration-induced recovery of bilirubin oxidase activity in lyophilized formulations reduced during freeze-drying (1998), Chem. Pharm. Bull., 46, 1031-1033.
[Chen 1998] Chen, J.P.; Wang, H.Y. Improved properties of bilirubin oxidase by entrapment in alginate-silicate sol-gel matrix (1998), Biotechnol. Tech., 12, 851-853.
[Zhou 1999] Zhou, X.M.; Liu, J.W.; Zou, X.; Chen, J.J. Monitoring catalytic reaction of bilirubin oxidase and determination of bilirubin and bilirubin oxidase activity by capillary electrophoresis (1999), Electrophoresis, 20, 1916-1920.
[Shimizu 1999] Shimizu, A.; Kwon, J.H.; Sasaki, T.; Satoh, T.; Sakurai, N.; Sakurai, T.; Yamaguchi, S.; Samejima, T. Myrothecium verrucaria Bilirubin Oxidase and Its Mutants for Potential Copper Ligands (1999), Biochemistry, 38, 3034-3042.
[Itoh 2000] Itoh, S.; Kusaka, T.; Imai, T.; Isobe, K.; Onishi, S. Effects of bilirubin and its photoisomers on direct bilirubin measurement using bilirubin oxidase (2000), Ann. Clin. Biochem., 37, 452-456.
[Kim 2004] Kim, H.H.; Zhang, Y.; Heller, A. Bilirubin oxidase label for an enzyme-linked affinity assay with O2 as substrate in a neutral pH NACL solution (2004), Anal. Chem., 76, 2411-2414.
[Sakurai 2003] Sakurai, T.; Zhan, L.; Fujita, T.; Kataoka, K.; Shimizu, A.; Samejima, T.; Yamaguchi, S. Authentic and recombinant bilirubin oxidases are in different resting forms (2003), Biosci. Biotechnol. Biochem., 67, 1157-1159.
[Kataoka 2005a] Kataoka, K.; Tanaka, K.; Sakai, Y.; Sakurai, T. High-level expression of Myrothecium verrucaria bilirubin oxidase in Pichia pastoris, and its facile purification and characterization (2005), Protein Expr. Purif., 41, 77-83.
[Kataoka 2005b] Kataoka, K.; Kitagawa, R.; Inoue, M.; Naruse, D.; Sakurai, T.; Huang, H.W. Point mutations at the type I Cu ligands, Cys457 and Met467, and at the putative proton donor, Asp105, in Myrothecium verrucaria bilirubin oxidase and reactions with dioxygen (2005), Biochemistry, 44, 7004-7012.
[Christenson 2006] Christenson, A.; Shleev, S.; Mano, N.; Heller, A.; Gorton, L. Redox potentials of the blue copper sites of bilirubin oxidases (2006), Biochim. Biophys. Acta, 1757, 1634-1641.
[Otsuka 2007] Otsuka, K.; Sugihara, T.; Tsujino, Y.; Osakai, T.; Tamiya, E. Electrochemical consideration on the optimum pH of bilirubin oxidase (2007), Anal. Biochem., 370, 98-106.
[Ikeda 2008] Ikeda, T.; Tatsumi, H.; Katano, H.; Wanibuchi, M.; Hibi, T.; Kajino, T. A bioelectrocatalysis method for the kinetic measurement of thermal inactivation of a redox enzyme, bilirubin oxidase (2008), Anal. Sci., 24, 237-241.
[Dronov 2008] Dronov, R.; Kurth, D.G.; Moehwald, H.; Scheller, F.W.; Lisdat, F. Communication in a protein stack: electron transfer between cytochrome c and bilirubin oxidase within a polyelectrolyte multilayer (2008), Angew. Chem., 47, 3000-3003.
[Kataoka 2008] Kataoka, K.; Tsukamoto, K.; Kitagawa, R.; Ito, T.; Sakurai, T. Compensatory binding of an asparagine residue to the coordination-unsaturated type I Cu center in bilirubin oxidase mutants (2008), Biochem. Biophys. Res. Commun., 371, 416-419.
[Ivnitski 2008] Ivnitski, D.; Artyushkova, K.; Atanassov, P. Surface characterization and direct electrochemistry of redox copper centers of bilirubin oxidase from fungi Myrothecium verrucaria (2008), Bioelectrochemistry, 74, 101-110.
[Sakurai 2007] Sakurai, T.; Kataoka, K. Basic and applied features of multicopper oxidases, CueO, bilirubin oxidase, and laccase (2007), Chem. Rec., 7, 220-229.
[Dronov 2007] Dronov, R.; Kurth, D.G.; Scheller, F.W.; Lisdat, F. Direct and cytochrome c mediated electrochemistry of bilirubin oxidase on gold (2007), Electroanalysis, 19, 1642-1646.
[Weigel 2007] Weigel, M.C.; Tritscher, E.; Lisdat, F. Direct electrochemical conversion of bilirubin oxidase at carbon nanotube-modified glassy carbon electrodes (2007), Electrochem. Commun., 9, 689-693.
[Kamitaka 2007] Kamitaka, Y.; Tsujimura, S.; Kataoka, K.; Sakurai, T.; Ikeda, T.; Kano, K. Effects of axial ligand mutation of the type I copper site in bilirubin oxidase on direct electron transfer-type bioelectrocatalytic reduction of dioxygen (2007), J. Electroanal. Chem., 601, 119-124.
[Lim 2007] Lim, J.; Cirigliano, N.; Wang, J.; Dunn, B. Direct electron transfer in nanostructured sol-gel electrodes containing bilirubin oxidase (2007), Phys. Chem. Chem. Phys., 9, 1809-1814.
[Katano 2008] Katano, H.; Tatsumi, H.; Hibi, T.; Ikeda, T.; Tsukatani, T. Application of polyammonium cations to enzyme-immobilized electrode: application as enzyme stabilizer for bilirubin oxidase (2008), Anal. Sci., 24, 1421-1424.
[Katano 2009] Katano, H.; Uematsu, K.; Hibi, T.; Ikeda, T.; Tsukatani, T. Application of poly[oxyethylene(dimethylimino)propyl-(dimethylimino)ethylene] as enzyme stabilizer for bilirubin oxidase immobilized electrode (2009), Anal. Sci., 25, 1077-1081.
[Mizutani 2010] Mizutani, K.; Toyoda, M.; Sagara, K.; Takahashi, N.; Sato, A.; Kamitaka, Y.; Tsujimura, S.; Nakanishi, Y.; Sugiura, T.; Yamaguchi, S.; Kano, K.; Mikami, B. X-ray analysis of bilirubin oxidase from Myrothecium verrucaria at 2.3 A resolution using a twinned crystal (2010), Acta Crystallogr. Sect. F, 66, 765-770.
[Ikeda 2009] Ikeda, T.; Uematsu, K.; Ma, H.; Katano, H.; Hibi, T. Measurements of reversible and irreversible inactivation processes of a redox enzyme, bilirubin oxidase, by electrochemical methods based on bioelectrocatalysis (2009), Anal. Sci., 25, 1283-1288.
[Liu 2009] Liu, Y.; Huang, J.; Zhang, X. Decolorization and biodegradation of remazol brilliant blue R by bilirubin oxidase (2009), J. Biosci. Bioeng., 108, 496-500.
[Dos Santos 2010] Dos Santos, L.; Climent, V.; Blanford, C.F.; Armstrong, F.A. Mechanistic studies of the blue Cu enzyme, bilirubin oxidase, as a highly efficient electrocatalyst for the oxygen reduction reaction (2010), Phys. Chem. Chem. Phys., 12, 13962-13974.
[Mano 2012] Mano, N. Features and applications of bilirubin oxidases (2012), Appl. Microbiol. Biotechnol., 96, 301-307.
[Durand 2012b] Durand, F.; Kjaergaard, C.H.; Suraniti, E.; Gounel, S.; Hadt, R.G.; Solomon, E.I.; Mano, N. Bilirubin oxidase from Bacillus pumilus: a promising enzyme for the elaboration of efficient cathodes in biofuel cells (2012), Biosens. Bioelectron., 35, 140-146.
[Han 2012] Han, X.; Zhao, M.; Lu, L.; Liu, Y. Purification, characterization and decolorization of bilirubin oxidase from Myrothecium verrucaria 3.2190 (2012), Fungal Biol., 116, 863-871.
[Khlupova 2015] Khlupova, M.E.; Vasileva, I.S.; Shumakovich, G.P.; Morozova, O.V.; Chertkov, V.A.; Shestakova, A.K.; Kisin, A.V.; Yaropolov, A.I. Enzymatic polymerization of dihydroquercetin using bilirubin oxidase (2015), Biochemistry (Moscow), 80, 233-241 .
[Santoro 2016] Santoro, C.; Babanova, S.; Erable, B.; Schuler, A.; Atanassov, P. Bilirubin oxidase based enzymatic air-breathing cathode operation under pristine and contaminated conditions (2016), Bioelectrochemistry, 108, 1-7 .
[Filip 2014] Filip, J.; Tkac, J. The pH dependence of the cathodic peak potential of the active sites in bilirubin oxidase (2014), Bioelectrochemistry, 96, 14-20 .
[Filip 2017] Filip, J.; Andicsova-Eckstein, A.; Vikartovska, A.; Tkac, J. Immobilization of bilirubin oxidase on graphene oxide flakes with different negative charge density for oxygen reduction. The effect of GO charge density on enzyme coverage, electron transfer rate and current density (2017), Biosens. Bioelectron., 89, 384-389 .
[Navaee 2015] Navaee, A.; Salimi, A.; Jafari, F. Electrochemical pretreatment of amino-carbon nanotubes on graphene support as a novel platform for bilirubin oxidase with improved bioelectrocatalytic activity towards oxygen reduction (2015), Chemistry, 21, 4949-4953 .
[Tsujimura 2015] Tsujimura, S.; Murata, K. Electrochemical oxygen reduction catalyzed by bilirubin oxidase with the aid of 2,2'-azinobis(3-ethylbenzothiazolin-6-sulfonate) on a MgO-template carbon electrode (2015), Electrochim. Acta, 180, 555-559 .
[Gounel 2016] Gounel, S.; Rouhana, J.; Stines-Chaumeil, C.; Cadet, M.; Mano, N. Increasing the catalytic activity of bilirubin oxidase from Bacillus pumilus importance of host strain and chaperones proteins (2016), J. Biotechnol., 230, 19-25 .
[Tasca 2015] Tasca, F.; Farias, D.; Castro, C.; Acuna-Rougier, C.; Antiochia, R. Bilirubin oxidase from Myrothecium verrucaria physically absorbed on graphite electrodes. Insights into the alternative resting form and the sources of activity loss (2015), PLoS ONE, 10, e0132181 .
[Yamamoto 2013] Yamamoto, K.; Matsumoto, T.; Shimada, S.; Tanaka, T.; Kondo, A. Starchy biomass-powered enzymatic biofuel cell based on amylases and glucose oxidase multi-immobilized bioanode (2013), New Biotechnol., 30, 531-535 .
[Kataoka 2020] Kataoka, K.; Ito, T.; Okuda, Y.; Sakai, Y.; Yamashita, S.; Sakurai, T. Roles of the indole ring of Trp396 covalently bound with the imidazole ring of His398 coordinated to type I copper in bilirubin oxidase (2020), Biochem. Biophys. Res. Commun., 521, 620-624 .
[Tsujimura 2019] Tsujimura, S. From fundamentals to applications of bioelectrocatalysis bioelectrocatalytic reactions of FAD-dependent glucose dehydrogenase and bilirubin oxidase (2019), Biosci. Biotechnol. Biochem., 83, 39-48 .
[Tang 2020] Tang, J.; Yan, X.; Huang, W.; Engelbrekt, C.; Duus, J.O.; Ulstrup, J.; Xiao, X.; Zhang, J. Bilirubin oxidase oriented on novel type three-dimensional biocathodes with reduced graphene aggregation for biocathode (2020), Biosens. Bioelectron., 167, 112500 .
[Takimoto 2018] Takimoto, D.; Tsujimura, S. Oxygen reduction reaction activity and stability of electrochemically deposited bilirubin oxidase (2018), Chem. Lett., 47, 1269-1271 .
[Akter 2018] Akter, M.; Tokiwa, T.; Shoji, M.; Nishikawa, K.; Shigeta, Y.; Sakurai, T.; Higuchi, Y.; Kataoka, K.; Shibata, N. Redox potential-dependent formation of an unusual His-Trp bond in bilirubin oxidase (2018), Chemistry, 24, 18052-18058 .
[Roucher 2019] Roucher, A.; Roussarie, E.; Gauvin, R.M.; Rouhana, J.; Gounel, S.; Stines-Chaumeil, C.; Mano, N.; Backov, R. Bilirubin oxidase-based silica macrocellular robust catalyst for on line dyes degradation (2019), Enzyme Microb. Technol., 120, 77-83 .
[Rawal 2021] Rawal, R.; Kharangarh, P.R.; Dawra, S.; Bhardwaj, P. Synthesis, characterization and immobilization of bilirubin oxidase nanoparticles (BOxNPs) with enhanced activity Application for serum bilirubin determination in jaundice patients (2021), Enzyme Microb. Technol., 143, 109716 .
[Gross 2017] Gross, A.J.; Chen, X.; Giroud, F.; Travelet, C.; Borsali, R.; Cosnier, S. Redox-active glyconanoparticles as electron shuttles for mediated electron transfer with bilirubin oxidase in solution (2017), J. Am. Chem. Soc., 139, 16076-16079 .
[BRENDA reference 765172] BRENDA reference 765172 
[Tokiwa 2018] Tokiwa, T.; Shoji, M.; Sladek, V.; Shibata, N.; Higuchi, Y.; Kataoka, K.; Sakurai, T.; Shigeta, Y.; Misaizu, F. Structural changes of the trinuclear copper center in bilirubin oxidase upon reduction (2018), Molecules, 24, 76 .
[Hasan 2018] Hasan, M.Q.; Kuis, R.; Narayanan, J.S.; Slaughter, G. Fabrication of highly effective hybrid biofuel cell based on integral colloidal platinum and bilirubin oxidase on gold support (2018), Sci. Rep., 8, 16351 .
[Koval 2019] Koval, T.; Svecova, L.; Ostergaard, L.H.; Skalova, T.; Duskova, J.; Hasek, J.; Kolenko, P.; Fejfarova, K.; Stransky, J.; Trundova, M.; Dohnalek, J. Trp-His covalent adduct in bilirubin oxidase is crucial for effective bilirubin binding but has a minor role in electron transfer (2019), Sci. Rep., 9, 13700 .